MNXR146305: L-rhamnose ketol-isomerase

Reaction: L-rhamnopyranose (MNXM1364300) = L-rhamnulose (MNXM731755)
Mass and charge balanced.
EC numbers: 5.3.1.14 (L-rhamnose isomerase)

The same reaction in each source database:
- KEGG R02437 (L-rhamnose ketol-isomerase): L-Rhamnose <=> L-Rhamnulose
- Rhea 23160: L-rhamnopyranose = L-rhamnulose
- ModelSEED rxn01761 (L-Rhamnose ketol-isomerase; L-rhamnose aldose-ketose-isomerase; L-rhamnose isomerase; L-rhamnose ketol-isomerase; R02437; rhamnose isomerase): L-Rhamnose = L-Rhamnulose
- ModelSEED rxn20777 (rhamnose isomerase; L-Rhamnose ketol-isomerase; L-rhamnose aldose-ketose-isomerase; L-rhamnose isomerase; L-rhamnose ketol-isomerase; RHAMNISOM-RXN.c): L-Rhamnose = L-Rhamnulose
